Ortholog: mitofusin 1
KEGG ortholog K21356
Symbol: MFN1
EC: 3.6.5.-

## Pathways
Mitophagy - animal (map04137)
NOD-like receptor signaling pathway (map04621)
Parkinson disease (map05012)
Pathways of neurodegeneration - multiple diseases (map05022)

## Functional classification
KEGG Orthology (KO) > Brite Hierarchies > Protein families: genetic information processing > Mitochondrial biogenesis
Mitochondrial biogenesis > Mitochondrial quality control factors > Mitochondrial dynamics > Fission and Fusion factors

## Genes in model organisms
Homo sapiens (human): MFN1
Mus musculus (house mouse): Mfn1
Rattus norvegicus (rat): Mfn1
Danio rerio (zebrafish): mfn1a, mfn1b

## Cross-references
TC: 1.N.6.1.2

## References
Santel A and Fuller MT. Control of mitochondrial morphology by a human mitofusin. J Cell Sci 114:867-74 (2001)
